EC 2.1.1.28: phenylethanolamine N-methyltransferase (BRENDA) (part 3 of 3)
Reaction: S-adenosyl-L-methionine + phenylethanolamine = S-adenosyl-L-homocysteine + N-Methylphenylethanolamine

Wu, Q.; Gee, C.L.; Lin, F.; Tyndall, J.D.; Martin, J.L.; Grunewald, G.L.; McLeish, M.J. Structural, mutagenic, and kinetic analysis of the binding of substrates and inhibitors of human phenylethanolamine N-methyltransferase (2005), J. Med. Chem., 48, 7243-7252.
Organisms: Homo sapiens
KM: 0.00055 mM for 3-trifluoromethylphenylethanolamine (wild type enzyme, assay containing S-adenosyl-L-methionine and 3-trifluoromethylphenylethanolamine); 0.0012 mM for S-adenosyl-L-methionine (wild type enzyme, assay containing S-adenosyl-L-methionine and 3-trifluoromethylphenylethanolamine); 0.0015 mM for anti-9-amino-6-(trifluoromethyl)benzonorbornene (wild type enzyme, assay containing S-adenosyl-L-methionine and anti-9-amino-6-(trifluoromethyl)benzonorbornene); 0.002 mM for S-adenosyl-L-methionine (wild type enzyme, assay containing S-adenosyl-L-methionine and anti-9-amino-6-(trifuoromethyl)benzonorbornene); 0.0024 mM for S-adenosyl-L-methionine (mutant D267, assay containing S-adenosyl-L-methionine and 3-trifluoromethylphenylethanolamine); 0.0034 mM for S-adenosyl-L-methionine (wild type enzyme, radiochemical assay containing S-adenosyl-L-methionine and phenylethanolamine); 0.0051 mM for S-adenosyl-L-methionine (mutant D267A, assay containing S-adenosyl-L-methionine and anti-9-amino-6-(trifluoromethyl)benzonorbornene); 0.0071 mM for S-adenosyl-L-methionine (mutant E219A and mutant D267N, radiochemical assay containing S-adenosyl-L-methionine and phenylethanolamine); 0.0081 mM for S-adenosyl-L-methionine (mutant D267A, radiochemical assay containing S-adenosyl-L-methionine and phenylethanolamine); 0.0096 mM for S-adenosyl-L-methionine (mutant V53A, radiochemical assay containing S-adenosyl-L-methionine and phenylethanolamine); 0.0117 mM for S-adenosyl-L-methionine (mutant K57A, radiochemical assay containing S-adenosyl-L-methionine and phenylethanolamine); 0.025 mM for anti-9-amino-6-(trifluoromethyl)benzonorbornene (mutant D267A, assay containing S-adenosyl-L-methionine and anti-9-amino-6-(trifluoromethyl)benzonorbornene); 0.055 mM for 3-trifluoromethylphenylethanolamine (mutant D267, assay containing S-adenosyl-L-methionine and 3-trifluoromethylphenylethanolamine); 0.1 mM for phenylethanolamine (wild type enzyme, radiochemical assay containing S-adenosyl-L-methionine and phenylethanolamine); 0.58 mM for phenylethanolamine (mutant E219A, radiochemical assay containing S-adenosyl-L-methionine and phenylethanolamine); 1.31 mM for phenylethanolamine (mutant K57A, radiochemical assay containing S-adenosyl-L-methionine and phenylethanolamine); 1.63 mM for phenylethanolamine (mutant V53A, radiochemical assay containing S-adenosyl-L-methionine and phenylethanolamine); 1.64 mM for phenylethanolamine (mutant D267N, radiochemical assay containing S-adenosyl-L-methionine and phenylethanolamine); 2.05 mM for phenylethanolamine (mutant D267A, radiochemical assay containing S-adenosyl-L-methionine and phenylethanolamine)
kcat: 0.001 s-1 for 3-trifluoromethylphenylethanolamine (mutant D267A); 0.0017 s-1 for S-adenosyl-L-methionine (mutant D267N); 0.0043 s-1 for anti-9-amino-6-(trifluoromethyl)benzonorbornene (mutant D267A); 0.0052 s-1 for S-adenosyl-L-methionine (mutant D267A); 0.0062 s-1 for anti-9-amino-6-(trifluoromethyl)benzonorbornene (wild type enzyme); 0.0083 s-1 for 3-trifluoromethylphenylethanolamine (wild type enzyme); 0.0218 s-1 for S-adenosyl-L-methionine (mutant E219A); 0.0473 s-1 for S-adenosyl-L-methionine (wild type enzyme); 0.0567 s-1 for S-adenosyl-L-methionine (mutant V53A); 0.0658 s-1 for S-adenosyl-L-methionine (mutant K57A)
Variants: D267A (higher Km and lower kcat values than wild type enzyme); E219A (higher Km and lower kcat values than wild type enzyme); K57A (higher Km and higher kcat values than wild type enzyme); V53A (higher Km and higher kcat values than wild type enzyme)
Crystal structure: hanging drop vapour diffusion on 3 M tape with 1 microl protein/ligand mixture plus 1 microl precipitant over 100 microl precipitant (0.6-0.8 M NH4H2PO4, 0.1 M citrate pH 5.3-5.8). The human phenylethanolamine N-methyltransferase S-adenosyl-L-homocysteine SKF 64139 structure is solved by difference Fourier methods and refines at 2.4 A resolution. A hydrophilic inhibitor does not bind in a distinclty differnt orientation than a hydrophobic inhibitor.
Cloning: expressed in Escherichia coli strain BL21(DE3)-pLysS
Purification: His-Select HC nickel affninity column and gel filtration
Names used: PNMT

Grunewald, G.L.; Seim, M.R.; Lu, J.; Makboul, M.; Criscione, K.R. Application of the Goldilocks effect to the design of potent and selective inhibitors of phenylethanolamine N-methyltransferase: balancing pKa and steric effects in the optimization of 3-methyl-1,2,3,4-tetrahydroisoquinoline inhibitors by beta-fluorinatio (2006), J. Med. Chem., 49, 2939-2952.
Organisms: Homo sapiens
Inhibitors (-): 3-difluoromethyl-1,2,3,4-tetrahydroisoquinoline; 3-difluoromethyl-7-(ethylaminosulfonyl)-1,2,3,4-tetrahydroisoquinoline; 3-difluoromethyl-7-(N-2,2,2-trifluoroethylaminosulfonyl)-1,2,3,4-tetrahydroisoquinoline; 3-difluoromethyl-7-(N-3-methoxypropylaminosulfonyl)-1,2,3,4-tetrahydroisoquinoline; 3-difluoromethyl-7-(N-4-nitrophenylaminosulfonyl)-1,2,3,4-tetrahydroisoquinoline; 3-difluoromethyl-7-(propylaminosulfonyl)-1,2,3,4-tetrahydroisoquinoline; 3-difluoromethyl-7-bromo-1,2,3,4-tetrahydroisoquinoline; 3-difluoromethyl-7-cyano-1,2,3,4-tetrahydroisoquinoline; 3-difluoromethyl-7-iodo-1,2,3,4-tetrahydroisoquinoline; 3-difluoromethyl-7-methylsulfonyl-1,2,3,4-tetrahydroisoquinoline; 3-difluoromethyl-7-nitro-1,2,3,4-tetrahydroisoquinoline; 3-difluoromethyl-7-trifluoromethyl-1,2,3,4-tetrahydroisoquinoline; 7-(N-4-chlorophenylaminosulfonyl)-3-difluoromethyl-1,2,3,4-tetrahydroisoquinoline; 7-(N-butylaminosulfonyl)-3-difluoromethyl-1,2,3,4-tetrahydroisoquinoline; 7-aminosulfonyl-3-difluoromethyl-1,2,3,4-tetrahydroisoquinoline; the rank order of phenylethanolamine N-methyltransferase inhibitory potency for the analysed 3,7-disubstituted-1,2,3,4-tetrahydroisoquinoline is CH2F equal to CHF2 decreases to CF3. The 3-difluoromethyl-7-substituted-1,2,3,4-tetrahydroisoquinolines have the proper balance of steric and pKa properties, they are both potent inhibitors of phenylethanolamine N-methyltransferase and highly selective due to low affinity for the alpha2-adrenoceptor.
Ki: 0.000067 mM for 3-difluoromethyl-7-trifluoromethyl-1,2,3,4-tetrahydroisoquinoline (radiochemical assay, inhibition constants are determined using four concentrations of phenylethanolamine as the variable substrate, and three concentrations of inhibitor); 0.000094 mM for 3-difluoromethyl-7-bromo-1,2,3,4-tetrahydroisoquinoline (radiochemical assay, inhibition constants are determined using four concentrations of phenylethanolamine as the variable substrate, and three concentrations of inhibitor); 0.00017 mM for 3-difluoromethyl-7-nitro-1,2,3,4-tetrahydroisoquinoline (radiochemical assay, inhibition constants are determined using four concentrations of phenylethanolamine as the variable substrate, and three concentrations of inhibitor); 0.0002 mM for 3-difluoromethyl-7-iodo-1,2,3,4-tetrahydroisoquinoline (radiochemical assay, inhibition constants are determined using four concentrations of phenylethanolamine as the variable substrate, and three concentrations of inhibitor); 0.00025 mM for 3-difluoromethyl-7-(N-2,2,2-trifluoroethylaminosulfonyl)-1,2,3,4-tetrahydroisoquinoline (radiochemical assay, inhibition constants are determined using four concentrations of phenylethanolamine as the variable substrate, and three concentrations of inhibitor); 0.00068 mM for 7-aminosulfonyl-3-difluoromethyl-1,2,3,4-tetrahydroisoquinoline (radiochemical assay, inhibition constants are determined using four concentrations of phenylethanolamine as the variable substrate, and three concentrations of inhibitor); 0.0009 mM for 7-(N-4-chlorophenylaminosulfonyl)-3-difluoromethyl-1,2,3,4-tetrahydroisoquinoline (radiochemical assay, inhibition constants are determined using four concentrations of phenylethanolamine as the variable substrate, and three concentrations of inhibitor); 0.0021 mM for 3-difluoromethyl-7-(propylaminosulfonyl)-1,2,3,4-tetrahydroisoquinoline (radiochemical assay, inhibition constants are determined using four concentrations of phenylethanolamine as the variable substrate, and three concentrations of inhibitor); 0.0031 mM for 3-difluoromethyl-7-cyano-1,2,3,4-tetrahydroisoquinoline (radiochemical assay, inhibition constants are determined using four concentrations of phenylethanolamine as the variable substrate, and three concentrations of inhibitor); 0.0032 mM for 3-difluoromethyl-7-(ethylaminosulfonyl)-1,2,3,4-tetrahydroisoquinoline (radiochemical assay, inhibition constants are determined using four concentrations of phenylethanolamine as the variable substrate, and three concentrations of inhibitor); 0.0034 mM for 3-difluoromethyl-1,2,3,4-tetrahydroisoquinoline (radiochemical assay, inhibition constants are determined using four concentrations of phenylethanolamine as the variable substrate, and three concentrations of inhibitor); 0.0053 mM for 3-difluoromethyl-7-(N-3-methoxypropylaminosulfonyl)-1,2,3,4-tetrahydroisoquinoline (radiochemical assay, inhibition constants are determined using four concentrations of phenylethanolamine as the variable substrate, and three concentrations of inhibitor); 0.0056 mM for 7-(N-butylaminosulfonyl)-3-difluoromethyl-1,2,3,4-tetrahydroisoquinoline (radiochemical assay, inhibition constants are determined using four concentrations of phenylethanolamine as the variable substrate, and three concentrations of inhibitor); 0.006 mM for 3-difluoromethyl-7-methylsulfonyl-1,2,3,4-tetrahydroisoquinoline (radiochemical assay, inhibition constants are determined using four concentrations of phenylethanolamine as the variable substrate, and three concentrations of inhibitor); 0.037 mM for 3-difluoromethyl-7-(N-4-nitrophenylaminosulfonyl)-1,2,3,4-tetrahydroisoquinoline (radiochemical assay, inhibition constants are determined using four concentrations of phenylethanolamine as the variable substrate, and three concentrations of inhibitor)
Cloning: human phenylethynolamine N-methyltransferase with a C-terminal hexahistidine tag is expressed in Escherichia coli
Application: selective inhibitors of phenylethanolamine N-methyltransferase would be useful pharmacological tools for clearly defining the connection between central epinephrine concentrations and peripheral blood pressure
Names used: PNMT

Grunewald, G.L.; Seim, M.R.; Regier, R.C.; Martin, J.L.; Gee, C.L.; Drinkwater, N.; Criscione, K.R. Comparison of the binding of 3-fluoromethyl-7-sulfonyl-1,2,3,4-tetrahydroisoquinolines with their isosteric sulfonamides to the active site of phenylethanolamine N-methyltransferase (2006), J. Med. Chem., 49, 5424-5433.
Organisms: Homo sapiens
Protein: PNMT (P11086)
Inhibitors (-): 3-fluoromethyl-7-(2,2,2-trifluoroethylsulfonyl)-1,2,3,4-tetrahydroisoquinoline; 3-fluoromethyl-7-(3,3,3-trifluoropropylsulfonyl)-1,2,3,4-tetrahydroisoquinoline; 3-fluoromethyl-7-(4,4,4-trifluorobutylsulfonyl)-1,2,3,4-tetrahydroisoquinoline; 3-fluoromethyl-7-(4-chlorobenzylsulfonyl)-1,2,3,4-tetrahydroisoquinoline; 3-fluoromethyl-7-propylsulfonyl-1,2,3,4-tetrahydroisoquinoline; 7-(3-methoxypropylsulfonyl)-3-fluoromethyl-1,2,3,4-tetrahydroisoquinoline; 7-butylsulfonyl-3-fluoromethyl-1,2,3,4-tetrahydroisoquinoline; 7-ethylsulfonyl-3-fluoromethyl-1,2,3,4-tetrahydroisoquinoline; the series of 3-fluoromethyl-7-sulfonyl-1,2,3,4-tetrahydroisoquinolines is more lipophilic but less potent than the correspnding sulfonamides. The interaction of the human phenylethanolamnie N-methyltransferase main chain carbonyl oxygen of Asn39 with the sulfonamide -NH- is likely responsible for much of the enhanced inhibitory potency of the sulfonamides versus the sulfones.
Ki: 0.0013 mM for 3-fluoromethyl-7-(3,3,3-trifluoropropylsulfonyl)-1,2,3,4-tetrahydroisoquinoline (inhibition constants are determined using four concentrations of phenylethanolamine as the variable substrate and three concentrations of inhibitor with a radiochemical assay.); 0.0014 mM for 3-fluoromethyl-7-(2,2,2-trifluoroethylsulfonyl)-1,2,3,4-tetrahydroisoquinoline (inhibition constants are determined using four concentrations of phenylethanolamine as the variable substrate and three concentrations of inhibitor with a radiochemical assay.); 0.0024 mM for 3-fluoromethyl-7-propylsulfonyl-1,2,3,4-tetrahydroisoquinoline (inhibition constants are determined using four concentrations of phenylethanolamine as the variable substrate and three concentrations of inhibitor with a radiochemical assay.); 0.014 mM for 7-ethylsulfonyl-3-fluoromethyl-1,2,3,4-tetrahydroisoquinoline (inhibition constants are determine using four concentrations of phenylethanolamnie as the variable substrate and three concentrations of inhibitor with a radiochemical assay.); 0.018 mM for 7-butylsulfonyl-3-fluoromethyl-1,2,3,4-tetrahydroisoquinoline (inhibition constants are determined using four concentrations of phenylethanolamine as the variable substrate and three concentrations of inhibitor with a radiochemical assay.); 0.032 mM for 3-fluoromethyl-7-(4-chlorobenzylsulfonyl)-1,2,3,4-tetrahydroisoquinoline (inhibition constants are determined using four concentrations of phenylethanolamine as the variable substrate and three concentrations of inhibitor with a radiochemical assay.); 0.067 mM for 3-fluoromethyl-7-(4,4,4-trifluorobutylsulfonyl)-1,2,3,4-tetrahydroisoquinoline (inhibition constants are determined using four concentrations of phenylethanolamine as the variable substrate and three concentrations of inhibitor with a radiochemical assay.); 0.072 mM for 7-(3-methoxypropylsulfonyl)-3-fluoromethyl-1,2,3,4-tetrahydroisoquinoline (inhibition constants are determined using four concentrations of phenylethanolamnie as the variable substrate and three concentrations of inhibitor with a radiochemical assay.)
Cloning: expressed in Escherichia coli
Application: a potent inhibitor of phenylethanolamine N-methyltransferase, which exhibits a minimal affinity for the alpha-adrenoceptor, would be a useful pharmacological tool for clearly defining the connection between central epinephrine concentrations and blood pressure.

Goncalvesova, E.; Krizanova, O.; Micutkova, L.; Mravec, B.; Ksinantova, L.; Fabian, J.; Kvetnansky, R. Phenylethanolamine N-methyltransferase gene expression in transplanted human heart (2005), Transplant. Proc., 37, 1340-1342.
Organisms: Homo sapiens
Protein: 21 male and 1 female patient at 0-12 years after heart transplantation, mean age 45.7 years: During the first years after heart transplantation, phenylethanolamine N-methyltransferase mRNA levels are relatively high compared with later years. There is a correlation of phenylethanolamine N-methyltransferase mRNA with years elapsed form heart transplantation (r = -0.56). There is a negative linear correlation between phenylethanolamine N-methyltransferase mRNA and the low frequency band of the power spectrum (r = - 0.47).
Source tissue: myocardium
Names used: PNMT

Grunewald, G.L.; Seim, M.R.; Bhat, S.R.; Wilson, M.E.; Criscione, K.R. Synthesis of 4,5,6,7-tetrahydrothieno[3,2-c]pyridines and comparison with their isosteric 1,2,3,4-tetrahydroisoquinolines as inhibitors of phenylethanolamine N-methyltransferase (2008), Bioorg. Med. Chem., 16, 542-559.
Organisms: Homo sapiens
Natural substrates and products: S-adenosyl-L-methionine + norepinephrine -> S-adenosyl-L-homocysteine + epinephrine (terminal step in epinephrine biosynthesis)
Substrates and products: S-adenosyl-L-methionine + norepinephrine -> S-adenosyl-L-homocysteine + epinephrine
Cofactors: S-adenosyl-L-methionine
Inhibitors (-): (6R)-6-methyl-2-nitro-4,5,6,7-tetrahydrothieno[3,2-c]pyridine; (6R)-6-methyl-4,5,6,7-tetrahydrothieno[3,2-c]pyridine-2-carbonitrile; (6S)-6-methyl-2-nitro-4,5,6,7-tetrahydrothieno[3,2-c]pyridine; (6S)-6-methyl-4,5,6,7-tetrahydrothieno[3,2-c]pyridine-2-carbonitrile; 1,2,3,4-tetrahydroisoquinoline; 1,2,3,4-tetrahydroisoquinoline-7-sulfonamide; 1-(4,5,6,7-tetrahydrothieno[3,2-c]pyridin-2-yl)ethanone; 1-phenylmethanamine; 1-thiophen-2-ylmethanamine; 1-thiophen-3-ylmethanamine; 2-bromo-4,5,6,7-tetrahydrothieno[3,2-c]pyridine; 2-bromo-6-(trifluoromethyl)-4,5,6,7-tetrahydrothieno[3,2-c]pyridine; 2-methyl-4,5,6,7-tetrahydrothieno[3,2-c]pyridine; 2-nitro-4,5,6,7-tetrahydrothieno[3,2-c]pyridine; 2-phenylethanamine; 2-Phenylethylamine; 2-thiophen-2-ylethanamine; 3-(trifluoromethyl)-1,2,3,4-tetrahydro[1]benzothieno[3,2-c]pyridine; 3-methyl-1,2,3,4-tetrahydroisoquinoline; 3-methyl-1,2,3,4-tetrahydro[1]benzothieno[3,2-c]pyridine; 3-methyl-7-nitro-1,2,3,4-tetrahydroisoquinoline; 3-Phenylpropylamine; 3-thienylmethylamine (inhibits the enzyme and is selective toward the alpha2-adrenoceptor); 4,5,6,7-tetrahydrothieno[3,2-c]pyridine; 4,5,6,7-tetrahydrothieno[3,2-c]pyridine-2-carbonitrile; 4,5,6,7-tetrahydrothieno[3,2-c]pyridine-2-carboxamide; 6-(trifluoromethyl)-4,5,6,7-tetrahydrothieno[3,2-c]pyridine; 6-methyl-2-nitro-4,5,6,7-tetrahydrothieno[3,2-c]pyridine; 6-methyl-4,5,6,7-tetrahydrothieno[3,2-c]pyridine; 6-methyl-4,5,6,7-tetrahydrothieno[3,2-c]pyridine-2-carbonitrile; 7,8-dichloro-1,2,3,4-tetrahydroisoquinoline; 7-bromo-1,2,3,4-tetrahydroisoquinoline; 7-bromo-3-methyl-1,2,3,4-tetrahydroisoquinoline; 7-nitro-1,2,3,4-tetrahydroisoquinoline; benzylamine
Ki: 0.0000031 mM for 7,8-dichloro-1,2,3,4-tetrahydroisoquinoline (pH 8.0, 37°C); 0.000017 mM for 7-bromo-3-methyl-1,2,3,4-tetrahydroisoquinoline (pH 8.0, 37°C); 0.000056 mM for 7-bromo-1,2,3,4-tetrahydroisoquinoline (pH 8.0, 37°C); 0.000067 mM for 3-methyl-1,2,3,4-tetrahydro[1]benzothieno[3,2-c]pyridine (pH 8.0, 37°C); 0.000072 mM for 3-methyl-7-nitro-1,2,3,4-tetrahydroisoquinoline (pH 8.0, 37°C); 0.00012 mM for 7-nitro-1,2,3,4-tetrahydroisoquinoline (pH 8.0, 37°C); 0.00028 mM for 1,2,3,4-tetrahydroisoquinoline-7-sulfonamide (pH 8.0, 37°C); 0.00031 mM for (6S)-6-methyl-2-nitro-4,5,6,7-tetrahydrothieno[3,2-c]pyridine (S-isomer, pH 8.0, 37°C); 0.00073 mM for 2-bromo-6-(trifluoromethyl)-4,5,6,7-tetrahydrothieno[3,2-c]pyridine (pH 8.0, 37°C); 0.0012 mM for 2-bromo-4,5,6,7-tetrahydrothieno[3,2-c]pyridine (pH 8.0, 37°C); 0.0014 mM for 3-methyl-1,2,3,4-tetrahydroisoquinoline (pH 8.0, 37°C); 0.0026 mM for 2-nitro-4,5,6,7-tetrahydrothieno[3,2-c]pyridine (pH 8.0, 37°C); 0.0033 mM for (6S)-6-methyl-4,5,6,7-tetrahydrothieno[3,2-c]pyridine-2-carbonitrile (S-isomer, pH 8.0, 37°C); 0.0058 mM for 1,2,3,4-tetrahydroisoquinoline (pH 8.0, 37°C); 0.0058 mM for 6-methyl-4,5,6,7-tetrahydrothieno[3,2-c]pyridine (pH 8.0, 37°C); 0.0096 mM for (6R)-6-methyl-2-nitro-4,5,6,7-tetrahydrothieno[3,2-c]pyridine (R-isomer, pH 8.0, 37°C); 0.015 mM for 4,5,6,7-tetrahydrothieno[3,2-c]pyridine-2-carbonitrile (pH 8.0, 37°C); 0.017 mM for 3-(trifluoromethyl)-1,2,3,4-tetrahydro[1]benzothieno[3,2-c]pyridine (pH 8.0, 37°C); 0.021 mM for 2-bromo-6-(trifluoromethyl)-4,5,6,7-tetrahydrothieno[3,2-c]pyridine (pH 8.0, 37°C); 0.025 mM for 2-methyl-4,5,6,7-tetrahydrothieno[3,2-c]pyridine (pH 8.0, 37°C); 0.037 mM for 4,5,6,7-tetrahydrothieno[3,2-c]pyridine (pH 8.0, 37°C); 0.04 mM for 6-(trifluoromethyl)-4,5,6,7-tetrahydrothieno[3,2-c]pyridine (pH 8.0, 37°C); 0.061 mM for 1-(4,5,6,7-tetrahydrothieno[3,2-c]pyridin-2-yl)ethanone (pH 8.0, 37°C); 0.1 mM for 4,5,6,7-tetrahydrothieno[3,2-c]pyridine-2-carboxamide (pH 8.0, 37°C); 0.11 mM for 1-thiophen-3-ylmethanamine (pH 8.0, 37°C); 0.15 mM for (6R)-6-methyl-4,5,6,7-tetrahydrothieno[3,2-c]pyridine-2-carbonitrile (R-isomer, pH 8.0, 37°C); 0.17 mM for benzylamine (pH 8.0, 37°C); 0.22 mM for 2-Phenylethylamine (pH 8.0, 37°C); 0.3 mM for 2-thiophen-2-ylethanamine (pH 8.0, 37°C); 0.45 mM for 1-thiophen-2-ylmethanamine (pH 8.0, 37°C)
pH optimum: 8 (assay at)
Temperature optimum: 37 °C (assay at)
Names used: PNMT

Bao, X.; Lu, C.M.; Liu, F.; Gu, Y.; Dalton, N.D.; Zhu, B.Q.; Foster, E.; Chen, J.; Karliner, J.S.; Ross, J.; Simpson, P.C.; Ziegler, M.G. Epinephrine is required for normal cardiovascular responses to stress in the phenylethanolamine N-methyltransferase knockout mouse (2007), Circulation, 116, 1024-1031.
Organisms: Mus musculus, Mus musculus C57BL/6
Protein: C57BL/6 mice [Mus musculus, Mus musculus C57BL/6]
Natural substrates and products: S-adenosyl-L-methionine + norepinephrine -> S-adenosyl-L-homocysteine + epinephrine (epinephrine is an important neurotransmitter and hormone, and epinephrine is required for normal blood pressure and cardiac filling responses to stress, but is not required for tachycardia during stress or normal cardiovascular function at rest) [Mus musculus, Mus musculus C57BL/6]
Substrates and products: S-adenosyl-L-methionine + norepinephrine -> S-adenosyl-L-homocysteine + epinephrine [Mus musculus, Mus musculus C57BL/6]
Cofactors: S-adenosyl-L-methionine [Mus musculus]
Specific activity: activity tissue distribution, overview [Mus musculus]
Localisation: extracellular [Mus musculus]; intracellular [Mus musculus]
Source tissue: adrenal gland [Mus musculus]; heart [Mus musculus]; activity tissue distribution, overview [Mus musculus]; plasma [Mus musculus]; urine [Mus musculus]
Variants: construction of enzyme knockout mutant mice, that show resting cardiovascular function, including blood pressure, heart rate, and cardiac output similar to that in wild-type mice, and the basal norepinephrine plasma level is unaltered. However, inhibition of sympathetic innervation with the ganglion blocker hexamethonium causes a 54% smaller decrease in blood pressure in KO mice compared to wild-type mice, and treadmill exercise causes an 11% higher increase in blood pressure, both suggesting impaired vasodilation in KO mice, the enzyme knockout does not change the heart rate response to ganglionic blockade and exercise. KO mice have an increased ratio of left ventricular posterior wall thickness to internal dimensions but do not have cardiac hypertrophy, in restrained, awake KO mice, heart rate and ejection fraction remain unaltered, but cardiac output is significantly reduced because of diminished end-diastolic volume, phenotype, overview [Mus musculus]
Temperature optimum: 25 °C (assay at) [Mus musculus]

Yamano, E.; Isowa, T.; Nakano, Y.; Matsuda, F.; Hashimoto-Tamaoki, T.; Ohira, H.; Kosugi, S. Association study between reward dependence temperament and a polymorphism in the phenylethanolamine N-methyltransferase gene in a Japanese female population (2008), Compr. Psychiatry, 49, 503-507.
Organisms: Homo sapiens
Protein: female Japanese woman, gene PNMT
Natural substrates and products: the enzyme is involved in norepinephrine pathways
Variants: rs3764351 and rs876493 polymorphisms in gene PNMT are correlated to reward dependence, overview
Cloning: gene PNMT, genotyping of rs3764351 and rs876493 polymorphisms haplotypes in Japanese women, overview
Names used: PNMT

Gee, C.L.; Drinkwater, N.; Tyndall, J.D.; Grunewald, G.L.; Wu, Q.; McLeish, M.J.; Martin, J.L. Enzyme adaptation to inhibitor binding: A cryptic binding site in phenylethanolamine N-methyltransferase (2007), J. Med. Chem., 50, 6441.
Organisms: Homo sapiens
Natural substrates and products: S-adenosyl-L-methionine + phenylethanolamine -> S-adenosyl-L-homocysteine + N-methylphenylethanolamine
Cofactors: S-adenosyl-L-methionine
Inhibitors (-): (7-nitro-1,2,3,4-tetrahydroisoquinolin-3-yl)methanol; 1,2,3,4-tetrahydroisoquinoline-7-sulfonamide; 3-(fluoromethyl)-7-(thiomorpholin-4-ylsulfonyl)-1,2,3,4-tetrahydroisoquinoline; 3-(fluoromethyl)-N-(3,3,3-trifluoropropyl)-1,2,3,4-tetrahydroisoquinoline-7-sulfonamide; 7-aminosulfonyl-1,2,3,4-tetrahydroisoquinoline (i.e. SK&F 29661); 7-iodo-1,2,3,4-tetrahydroisoquinoline; 7-nitro-1,2,3,4-tetrahydroisoquinoline; importance of protein flexibility in structure-based inhibitor design; N-(4-chlorophenyl)-1,2,3,4-tetrahydroisoquinoline-7-sulfonamide; N-(4-chlorophenyl)-3-(fluoromethyl)-1,2,3,4-tetrahydroisoquinoline-7-sulfonamide; N-(4-chlorophenyl)-3-(hydroxymethyl)-1,2,3,4-tetrahydroisoquinoline-7-sulfonamide
Ki: enzyme kinetics using competitive tight-binding inhibition routine; 0.000001 mM for N-(4-chlorophenyl)-3-(fluoromethyl)-1,2,3,4-tetrahydroisoquinoline-7-sulfonamide (pH 8.0, 30°C, mutant G57A); 0.0000013 mM for N-(4-chlorophenyl)-1,2,3,4-tetrahydroisoquinoline-7-sulfonamide (pH 8.0, 30°C, mutant G57A); 0.0000014 mM for N-(4-chlorophenyl)-3-(hydroxymethyl)-1,2,3,4-tetrahydroisoquinoline-7-sulfonamide (pH 8.0, 30°C, mutant G57A); 0.0000018 mM for 3-(fluoromethyl)-7-(thiomorpholin-4-ylsulfonyl)-1,2,3,4-tetrahydroisoquinoline (pH 8.0, 30°C, mutant G57A); 0.000017 mM for (7-nitro-1,2,3,4-tetrahydroisoquinolin-3-yl)methanol (pH 8.0, 30°C, wild-type enzyme); 0.000017 mM for 3-(fluoromethyl)-N-(3,3,3-trifluoropropyl)-1,2,3,4-tetrahydroisoquinoline-7-sulfonamide (pH 8.0, 30°C, mutant G57A); 0.000035 mM for 3-(fluoromethyl)-N-(3,3,3-trifluoropropyl)-1,2,3,4-tetrahydroisoquinoline-7-sulfonamide (pH 8.0, 30°C, wild-type enzyme); 0.000039 mM for N-(4-chlorophenyl)-3-(hydroxymethyl)-1,2,3,4-tetrahydroisoquinoline-7-sulfonamide (pH 8.0, 30°C, wild-type enzyme); 0.00004 mM for 7-iodo-1,2,3,4-tetrahydroisoquinoline (pH 8.0, 30°C, wild-type enzyme); 0.000046 mM for N-(4-chlorophenyl)-3-(fluoromethyl)-1,2,3,4-tetrahydroisoquinoline-7-sulfonamide (pH 8.0, 30°C, wild-type enzyme); 0.00007 mM for 7-nitro-1,2,3,4-tetrahydroisoquinoline (pH 8.0, 30°C, wild-type enzyme); 0.00012 mM for 1,2,3,4-tetrahydroisoquinoline-7-sulfonamide (pH 8.0, 30°C, wild-type enzyme); 0.000145 mM for (7-nitro-1,2,3,4-tetrahydroisoquinolin-3-yl)methanol (pH 8.0, 30°C, mutant G57A); 0.00021 mM for N-(4-chlorophenyl)-1,2,3,4-tetrahydroisoquinoline-7-sulfonamide (pH 8.0, 30°C, wild-type enzyme); 0.000315 mM for 3-(fluoromethyl)-7-(thiomorpholin-4-ylsulfonyl)-1,2,3,4-tetrahydroisoquinoline (pH 8.0, 30°C, wild-type enzyme); 0.00074 mM for 7-iodo-1,2,3,4-tetrahydroisoquinoline (pH 8.0, 30°C, mutant G57A); 0.00137 mM for 7-nitro-1,2,3,4-tetrahydroisoquinoline (pH 8.0, 30°C, mutant G57A); 0.0069 mM for 1,2,3,4-tetrahydroisoquinoline-7-sulfonamide (pH 8.0, 30°C, mutant G57A)
Variants: K75A (crystal structure determination and comparison to the wild-type enzyme structure)
pH optimum: 8 (assay at)
Temperature optimum: 30 °C (assay at)
Crystal structure: purified recombinant His6-tagged wild-type and mutant K75A enzymes in complex with S-adenosyl-L-methionine or S-adenosyl-L-homocysteine, and with inhibitors (R)-4, (R)-5, (R)-6, and (R)-7, X-ray diffraction structure determination and analysis at 2.0-2.8 A resolution
Cloning: expression of C-terminally His6-tagged wild-type and mutant enzymes
Purification: recombinant C-terminally His6-tagged wild-type and mutant enzymes
Names used: PNMT

Grobe, N.; Ren, X.; Kutchan, T.M.; Zenk, M.H. An (R)-specific N-methyltransferase involved in human morphine biosynthesis (2011), Arch. Biochem. Biophys., 506, 42-47.
Organisms: Homo sapiens
Substrates and products: enzyme does not react with benzylisoquinolines: tetrahydropapaveroline (THP), 6-O-methyl-THP, 4'-O-methyl-THP and norreticuline; S-adenosyl-L-methionine + phenylethanolamine -> S-adenosyl-L-homocysteine + N-methylphenylethanolamine
Specific activity: 0.0000137 µmol/min/mg (pH 8.5, 37°C)
pH optimum: 8.5 (assay at)
Temperature optimum: 37 °C (assay at)
Cloning: expressed in Escherichia coli as a His-tagged fusion protein
Purification: using Ni-NTA chromatography
Names used: PNMT

Drinkwater, N.; Vu, H.; Lovell, K.M.; Criscione, K.R.; Collins, B.M.; Prisinzano, T.E.; Poulsen, S.A.; McLeish, M.J.; Grunewald, G.L.; Martin, J.L. Fragment-based screening by X-ray crystallography, MS and isothermal titration calorimetry to identify PNMT (phenylethanolamine N-methyltransferase) inhibitors (2010), Biochem. J., 431, 51-61.
Organisms: Homo sapiens
Inhibitors (-): 1-aminoisoquinoline (Kd: 14 microM); 2-amino-1-methylbenzimidazole (Kd: 4.6 microM); 2-amino-4(7)-hydroxy-benzimidazole (Kd: 20 microM); 2-amino-5(6)-chloro-7(4)-hydroxy-benzimidazole (Kd: 14 microM); 2-amino-5(6)-chloro-benzimidazole (Kd: 1.8 microM); 2-amino-5(6)-fluoro-benzimidazole (Kd: 7.2 microM); 2-aminobenzimidazole (Kd: 6.3 microM); 4-bromo-1H-imidazole (Kd: 170 microM); 4-quinolinol (Kd: 690 microM); 5-chlorobenzimidazole (Kd: 97 microM); 6-Aminoquinoline (Kd: 380 microM); 6-Chloropurine (Kd: 140 microM); adenine (Kd: 180 microM)
Cloning: C-terminally His-tagged hPNMT is expressed in Escherichia coli
Names used: hPNMT

Hou, Q.Q.; Wang, J.H.; Gao, J.; Liu, Y.J.; Liu, C.B. QM/MM studies on the catalytic mechanism of phenylethanolamine N-methyltransferase (2012), Biochim. Biophys. Acta, 1824, 533-541.
Organisms: Homo sapiens
Reaction and mechanism: S-adenosyl-L-methionine + phenylethanolamine = S-adenosyl-L-homocysteine + N-methylphenylethanolamine (to elucidate the detailed mechanism of enzymatic catalysis of PNMT, combined quantum-mechanical/molecular-mechanical (QM/MM) calculations are performed. The calculation results reveal that this catalysis contains three elementary steps: the deprotonation of protonated norepinphrine, the methyl transferring step and deprotonation of the methylated norepinphrine. The methyl transferring step is proved to be the rate-determining step undergoing a SN2 mechanism with an energy barrier of 16.4 kcal/mol)
Substrates and products: S-adenosyl-L-methionine + noradrenaline -> S-adenosyl-L-homocysteine + epinephrine
Inhibitors (-): SK&F 29661
Variants: E185Q (mutant has the same Km value as the wild-type hPNMT but extremely lower kcat value. E185Q mutation presents obvious structural changes in the active site); E219Q (mutation has little effect on the kcat value. The bridge water still forms two hydrogen bonds between Gln219 and Glu185)
Crystal structure: model is prepared on the basis of X-ray crystal structure of hPNMT in complex with S-adenosyl-L-homocysteine (AdoHcy) and the inhibitor SK&F 29661
Names used: PNMT

Kang, D.I.; Lee, J.Y.; Kim, W.; Jeong, K.W.; Shin, S.; Yang, J.; Park, E.; Chae, Y.K.; Kim, Y. Discovery of novel human phenylethanolamine N-methyltransferase (hPNMT) inhibitors using 3D pharmacophore-based in silico, biophysical screening and enzymatic activity assays (2010), Mol. Cells, 29, 595-602.
Organisms: Homo sapiens
Substrates and products: S-adenosyl-L-methionine + noradrenaline -> S-adenosyl-L-homocysteine + epinephrine
Inhibitors (-): 1,4-diaminonaphthalene-2,6-disulfonic acid; 4-(benzo[d][1,3]dioxol-5-ylamino)-4-oxobutanoic acid; 4-oxo-1,4-dihydroquinoline-3,7-dicarboxylic acid
Temperature optimum: 37 °C (assay at)
Cloning: expressed in Escherichia coli as a His-tagged fusion protein
Purification: using Ni-NTA chromatography
Names used: hPNMT

Qin, N.; Peitzsch, M.; Menschikowski, M.; Siegert, G.; Pacak, K.; Eisenhofer, G. Double stable isotope ultra performance liquid chromatographic-tandem mass spectrometric quantification of tissue content and activity of phenylethanolamine N-methyltransferase, the crucial enzyme responsible for synthesis of epinephrine (2013), Anal. Bioanal. Chem., 405, 1713-1719.
Organisms: Homo sapiens
Expression: strong relationship between PNMT gene expression and tissue epinephrine levels in human pheochromocytomas
Source tissue: tissue from pheochromocytoma tumor specimens
Application: analysis (method to measure tissue contents and activity of phenylethanolamine N-methyltransferase, utilizing double stable isotope ultra performance liquid chromatography-tandem mass spectrometry. The method is based on measurement of deuterium-labeled epinephrine produced from reaction of norepinephrine with deuterium-labeled S-adenosyl-Lmethionine as the methyl donor. In addition to enzyme activity the method allows for determination of tissue contents of PNMT using human recombinant enzyme for calibration. The calibration curve for epinephrine is linear over the range of 0.1 to 5000 pM, with 0.5 pM epinephrine representing the lower limit of quantification); medicine (strong relationship between PNMT gene expression and tissue epinephrine levels in human pheochromocytomas)
Names used: PNMT

Wu, Q.; McLeish, M.J. Kinetic and pH studies on human phenylethanolamine N-methyltransferase (2013), Arch. Biochem. Biophys., 539, 1-8.
Organisms: Homo sapiens
Protein: PNMT (P11086)
Substrates and products: 3-trifluoromethylphenylethanolamine + S-adenosyl-L-methionine -> N-methyl-3-trifluoromethylphenylethanolamine + S-adenosyl-L-homocysteine; enzyme operates by an ordered sequential mechanism in which AdoMet binds first. A protonated and an unprotonated group are required for catalysis; octopamine + S-adenosyl-L-methionine -> N-methyloctopamine + S-adenosyl-L-homocysteine; phenylethanolamine + S-adenosyl-L-methionine -> N-methylphenylethanolamine + S-adenosyl-L-homocysteine
Inhibitors (-): 7,8-dichloro-1,2,3,4-tetrahydroisoquinoline (i.e. SK&F 64139); 7-nitro-1,2,3,4-tetrahydroisoquinoline; 8,9-dichloro-2,3,4,5-tetrahydro-1H-2-benzazepine (i.e. LY 134046); SKF 29661
Ki: 0.0000016 mM for 7,8-dichloro-1,2,3,4-tetrahydroisoquinoline (pH 8.0, 30°C); 0.0000044 mM for 8,9-dichloro-2,3,4,5-tetrahydro-1H-2-benzazepine (pH 8.0, 30°C); 0.000078 mM for 7-nitro-1,2,3,4-tetrahydroisoquinoline (pH 8.0, 30°C); 0.00012 mM for SKF 29661 (pH 8.0, 30°C)
KM: 0.00054 mM for 3-trifluoromethylphenylethanolamine (pH 8.0, 30°C); 0.0012 mM for S-adenosyl-L-methionine (cosubstrate 3-trifluoromethylphenylethanolamine, pH 8.0, 30°C); 0.0034 mM for S-adenosyl-L-methionine (cosubstrate phenylethanolamine, pH 8.0, 30°C); 0.0055 mM for octopamine (pH 8.0, 30°C); 0.0067 mM for S-adenosyl-L-methionine (cosubstrate octopamine, pH 8.0, 30°C); 0.1 mM for phenylethanolamine (pH 8.0, 30°C)
kcat: 0.008 s-1 for 3-trifluoromethylphenylethanolamine (pH 8.0, 30°C); 0.021 s-1 for octopamine (pH 8.0, 30°C); 0.047 s-1 for phenylethanolamine (pH 8.0, 30°C)
kcat/KM: 0.467 mM-1 s-1 for phenylethanolamine (pH 8.0, 30°C); 3.67 mM-1 s-1 for octopamine (pH 8.0, 30°C); 15.5 mM-1 s-1 for 3-trifluoromethylphenylethanolamine (pH 8.0, 30°C)